H3c7 (MGI:MGI:2448329)
GO-CAM causal activity model. Organism: Mus musculus.

Other statements:
- H3c7 (located in nucleus) [direct assay: PMID 9067599]